SYT8 (Homo sapiens): relations recorded in Comparative Toxicogenomics Database

SYT8 is affected by Resveratrol [PMID 23557933]; aflatoxin B1 [PMID 27153756]; atrazine [PMID 22378314]; benzo[a]pyrene [PMID 27901495, 32234424]; butanal [PMID 26079696]; calcitriol [PMID 26485663]; cisplatin [PMID 27392435]; diazinon [PMID 22964155]; ethanol [PMID 29432896]; mercury dichloride [PMID 27188386]; phenobarbital [PMID 19084549]; sodium arsenite [PMID 28589171, 29301061, 37682722]; urethane [PMID 28818685].